Pathway figure: Arc Regulates Transcription of Genes for Plasticity, Excitability and Alzheimer’s Disease
Paper: Arc Regulates Transcription of Genes for Plasticity, Excitability and Alzheimer’s Disease. How-Wing Leung, et al. Biomedicines. 2022 Aug;10(8):1946. PMC9405677, F18
Automatic matches of the figure's words to Homo sapiens gene names (unchecked): FASLG, GRM2, IGF1R, LIMK1, GSK3B, VAMP2, DLG4, STX1B, HMOX1, CASP3, SOX2, GABBR2, JUN, HDAC4, RAB3A, AKT1, SYT4, PENK, APP, NAPB, F2, TNF, LRP1, FOSB, GABRA4, FMR1, PRKCA, FOS, SYN2, CAMK2A, PIK3R3, CALB1, TCF7L2, CASP8, ARC, PNOC, PTGS2, SLC6A11, GRM5, APOE, CREM, EGR4, GRIA3, ASCL1, CREB1, SLC6A1, CALB2, CFLAR, EPHB3, CDH11, PDYN, AKT3, CAMK4, KMT2A
Automatic matches of the figure's words to Mus musculus gene names (unchecked): Grm2, Igf1r, Limk1, Gsk3b, Vamp2, Dlg4, Stx1b, Hmox1, Casp3, Sox2, Gabbr2, Jun, Hdac4, Rab3a, Akt1, It, Syt4, Penk, App, Napb, F2, Tnf, Lrp1, Fosb, Fzd1, Gabra4, Fmr1, Prkca, Fos, Syn2, Camk2a, Pik3r3, Calb1, Tcf7l2, Casp8, Arc, Pnoc, Ptgs2, Slc6a11, Grm5, Apoe, Crem, Egr4, Gria3, Gnal, Ascl1, Creb1, Slc6a1, Calb2, Cflar, Ephb3, Cdh11, Pdyn, Akt3, Camk4, Kmt2a

Caption: Upstream regulators of differential gene expression caused by Arc knockdown. The map shows 11 upstream regulators (blue and orange boxes) predicted by IPA to mediate altered gene expression upon Arc knockdown. Genes are positioned in the extracellular space, the plasma membrane, the cytosol, or the nucleus, depending on where their associated proteins are located. Arc was positioned at the interface of nucleus and cytoplasm because it can be in either compartment. Only genes that were involved in the following pathways and disease annotations are shown: (i) opioid signalling, (ii) synaptogenesis, (iii) endocannabinoid neuronal synapse pathway, (iv) synaptic LTD, (v) neuroinflammation, (vi) CNS amyloidosis, (vii) tauopathy and (viii) AD. Genes associated with disease annotations are boxed in magenta. The respective fold changes are indicated below each gene.
